Stigmasterol (cpd03225) in ModelSEED biochemistry

formula C29H48O, charge 0, mass 412.0; SMILES CC[C@H](/C=C/[C@@H](C)[C@H]1CC[C@H]2[C@@H]3CC=C4C[C@@H](O)CC[C@]4(C)[C@H]3CC[C@]12C)C(C)C; InChIKey HCXVJBMSMIARIN-PHZDYDNGSA-N

Synonyms: (22E)-stigmasta-5,22-dien-3beta-ol; (3beta,22E)-stigmasta-5,22-dien-3-ol; 5,22-Cholestadien-24-ethyl-3beta-ol; beta-stigmasterol; phytosterol; poriferasterol; stigmasta-5,22-dien-3beta-ol

KEGG C05442; MetaCyc CPD-4162; ChEBI 28824

Formed in:
- 2 S-Adenosyl-L-methionine + Desmosterol <=> 2 S-Adenosyl-homocysteine + 2 H+ + Stigmasterol (rxn02644)
- Sitosterol <=> 2 H+ + Stigmasterol (rxn07320)
- NADPH + O2 + H+ + Sitosterol => 2 H2O + NADP + Stigmasterol (rxn23911, EC 1.3.1.-)
- O2 + Sitosterol + Reduced flavin <=> 2 H2O + H+ + Stigmasterol + Flavin (rxn48047)
- H2O + 3-O-beta-D-glucopyranosylstigmasterol => D-Glucose + Stigmasterol (rxn55178)
Consumed in:
- Stigmasterol + UDP-GLUCOSE <=> UDP + H+ + 3-O-beta-D-glucopyranosylstigmasterol (rxn22412, EC 2.4.1.173)
- NADPH + H+ + Stigmasterol => NADP + Sitosterol (rxn30827)
- UDP-glucose + Stigmasterol <=> UDP + H+ + 3-O-beta-D-glucopyranosylstigmasterol (rxn37107, EC 2.4.1.173)